EC 3.4.14.9: tripeptidyl-peptidase I

Other names: tripeptidyl aminopeptidase; tripeptidyl peptidase
Class: Hydrolases (EC 3.-.-.-) > Acting on peptide bonds (peptidases) (EC 3.4.-.-) > Dipeptidyl-peptidases and tripeptidyl-peptidases (EC 3.4.14.-)
Reaction catalysed:
- Release of an N-terminal tripeptide from a polypeptide, but also has endopeptidase activity
Comments:
- A lysosomal enzyme that is active at acidic pH.
- Belongs to peptidase family S53.
- Formerly EC 3.4.14.8.
Cofactors recorded on its proteins: Ca(2+) (10)

Swiss-Prot proteins (10 in 10 organisms):
- Bos taurus (Bovine): TPP1 (Q0V8B6)
- Canis lupus familiaris (Dog) (Canis familiaris): TPP1 (Q9XSB8)
- Danio rerio (Zebrafish) (Brachydanio rerio): tpp1 (F8W2M8)
- Dictyostelium discoideum (Social amoeba): tpp1 (Q55CT0)
- Homo sapiens (Human): TPP1 (O14773)
- Macaca fascicularis (Crab-eating macaque) (Cynomolgus monkey): TPP1 (Q60HH1)
- Mus musculus (Mouse): Tpp1 (O89023)
- Pan troglodytes (Chimpanzee): TPP1 (Q5IS74)
- Pongo abelii (Sumatran orangutan) (Pongo pygmaeus abelii): TPP1 (Q5RFL1)
- Rattus norvegicus (Rat): Tpp1 (Q9EQV6)
